Relations of Homo sapiens SLC10A6 in Comparative Toxicogenomics Database, through Pathway Commons
Gene-to-gene relations here were derived automatically, often by joining two papers through a shared chemical. They need not mean that one gene acts on the other.

SLC10A6 is affected by CGP 52608 [PMID 28238834]; aflatoxin B1 [PMID 30157460]; arsenite(3-) [PMID 33129825]; benzo[a]pyrene [PMID 27901495]; daidzein [PMID 25319728]; estrone 3-sulfate [PMID 25319728]; sodium arsenite [PMID 34032870]; sodium atom [PMID 30186172].
SLC10A6 is in a complex with RORA.